Intrinsic and extrinsic factors used during vertebrate lens development
The lens in focus: a comparison of lens development in Drosophila and vertebrates. Mark Charlton-Perkins, et al. Mol Genet Genomics. ;286(3-4):189-213. PMC5221490, Fig. 6

Intrinsic and extrinsic factors used during vertebrate lens development. The intrinsic factors Pax6, Sox2, Foxe3, Pitx1, Sox1, c-Maf, and Prox1 are required at different stages of lens development. Some of the extrinsic factors pathways involved in lens development are summarized here. Fgf signaling: there are 22 fibroblast growth factor ligands (Fgf) ligands and four receptors (Fgfr) in vertebrates, with some variability in ligands among species. Fgfs are secreted morphogens that act both short- and long-range to induce cell proliferation, morphogenesis, and cell type differentiation. Ligands bind to a heterodimeric receptor (Fgfr) complex having a C-terminal tyrosine kinase domain that phosphorylates intracellular proteins upon ligand binding. Targets of Fgfr protein kinase activity include Ras and adaptor proteins Frs, Sos and Grb2 (reviewed in ). Activated Ras initiates a protein phosphorylation cascade— Ras to Raf to Mek to Erk—which terminates with translocation of phospho-Erk into the nucleus to stimulate factors such as Fos and Ets factors. Er81 and Erm are ETS factors expressed in the lens (). Ras also leads to phosphatidylinositol 3 kinase (PI3K) and AKT activation to promote cell survival during lens fiber differentiation (). Notch signaling: the Notch pathway transduces a direct, cell-to-cell signal initiated by the binding of a membrane-bound ligand (Jagged or Delta-like proteins) on one cell to a Notch receptor on an adjacent cell (reviewed in ; ). Ligand binding triggers a series of proteolytic cleavages to the Notch receptor, ultimately releasing the Notch intracellular domain (NICD), which translocate into the nucleus where it forms a complex with the transcriptional regulators Rbpj/Su(H) and Mastermind-like (MAML) to activate transcription of target genes such as the bHLH repressors Hes1 or Hes5. The ligand Jag1 is critically required during lens fiber cell differentiation (). Bmp/Tgfβ signaling: the transforming growth factor β (Tgfβ) gene superfamily includes the Tgfβ, bone morphogenetic protein (Bmp), growth and differentiation factor (Gdf), Activin and Nodal subfamilies. These secreted ligands bind to heterodimeric Type I and Type II receptor complexes (reviewed in ; ). There are seven Type I receptor genes and five Type II receptor genes in vertebrates, all containing cytoplasmic serine/ threonine kinase domains. Upon ligand binding, an active Type II receptor phosphorylates the cytoplasmic domain of a Type I receptor, activating its kinase activity, which then phosphorylates intracellular Smad effectors and other proteins. An activated Smad then complexes with a common mediator, Smad4, and translocates into the nucleus to regulate downstream gene transcription. These signals can be modulated by natural agonists, like Noggin, or by negative feedback from inhibitory Smads (reviewed in ). In lens development, Bmpr1a and Acvr1 are important and signal via Smad5. The Wnt/βcatenin Pathway: Wnts (wingless-type MMTV integration site proteins) are secreted signaling molecules that bind to a Frizzled (Fz) receptor and Lrp co-receptor. Once formed, this complex activates Dishevelled (Dvl), recruits Axin to the cell membrane, and this prevents phosphorylation of the intracellular β-catenin (Ctnnb1). This stabilized β-catenin protein translocates to the nucleus where it interacts with Tcf/Lef transcription factors, as well as the Pygopus (Pyg) co-activator to activate target genes. (reviewed in ). There are 19 Wnt ligands and 10 Fz receptors in vertebrates, of which at least six ligands (Wnts 5a, 5b, 7a, 7b, 8a and 8b), five Fz receptors (Fz 1, 2, 3, 4, 6), two co-receptors (Lrp 5 and 6) and multiple pathway agonists (Dkk, Sfrps) are all expressed in the developing mouse lens ()

Possible Homo sapiens genes, matched automatically to the figure's text: JAG1, ACVR1, LRP6, LRP5, GRB2, SMAD5, SMAD1, SMAD4, APC, CTNNB1, MTOR, RBPJ, HES1, PROX1, PAX6, SOX1, PITX3, FOXE3, SOX2
